Organism: Pseudomonas aeruginosa PAO1
Source: PAMDB

Proteins:
Bifunctional protein folD (folD, PA1796); Protein methyltransferase hemK (hemK, PA4664); tRNA (cytidine/uridine-2'-O-)-methyltransferase trmJ (trmJ, PA3817); probable methyltransferase (PA1772); probable methyltransferase probable chemotaxis signal transduction methyltransferase (PA1459); methyltransferase PilK type 4 fimbrial biogenesis protein PilK (pilK, PA0412); phospholipid methyltransferase (pmtA, PA0798); ferredoxin I (fdxA, PA3621)

Metabolites:
Hydrogen ion; ADP; ATP; Water; NADH; NADPH; NAD+; NADP+; phosphate; coenzyme A; Carbon dioxide; CO; formate; acetyl-CoA

Pathway: reductive acetyl coenzyme A pathway (CODH-PWY)